The integrated stress response effector ATF4 is an obligatory metabolic activator of NRF2.
Source: Biofactoid, through Pathway Commons. Organism: Homo sapiens.
Genes (4): ATF4, CHAC1, GABPA, NFE2L2
Small molecules (1): glutathione
Pathway Commons derived these pairs by rule from the database's reactions. Any PMIDs belong to those reactions, and may not test the pair.

Network:
- glutathione affects GABPA.
- ATF4 controls expression of CHAC1 [PMID 25931127]; NFE2L2.
- NFE2L2 controls expression of GABPA.
- glutathione is consumed under control of CHAC1.